Pathway figure: Hydrogen sulfide as a therapeutic option for the treatment of Duchenne muscular dystrophy and other muscle-related diseases
Paper: Hydrogen sulfide as a therapeutic option for the treatment of Duchenne muscular dystrophy and other muscle-related diseases. Katarzyna Kaziród, et al. Cell Mol Life Sci. 2022;79(12):608. PMC9705465, F3
Automatic matches of the figure's words to Homo sapiens gene names (unchecked): CBS, ETHE1, TST, SUOX, CAT, DAO

Caption: Endogenous and exogenous sources of H2S and its further fate. Endogenous synthesis of H2S occurs primarily through an enzymatic pathway, and the main precursor is l-cysteine derived from the metabolism of homocysteine and cystathionine. l-cysteine can be converted to H2S by cystathionine β-synthase (CBS) or cystathionine γ-lyase (CSE). Other enzymes involved in H2S synthesis may be D-amino acid oxidase (DAO) and cysteine aminotransferase (CAT), which convert d-cysteine and l-cysteine, respectively, to 3-mercaptopyruvate, for further metabolization by 3-mercaptopyruvate sulfurtransferase (3-MST). Exogenously, H2S can be delivered with food and in the form of chemical donors, including inorganic sulfide salts or new-generation synthetic donors. Another approach to increase the level of gasotransmitter through external sources is gene therapy based on the overexpression of H2S-generating enzymes. Subsequently, H2S acts as a gasotransmitter, exerting numerous biological effects or is catabolized through several pathways. It can be scavenged by methemoglobin to form sulfhemoglobin, metabolized into thiosulfate and sulfate in the kidney and liver, or exhaled directly by the lungs. The main catabolic pathway is based on oxidation in the mitochondria. In subsequent reactions catalyzed by sulfide quinone oxidoreductase (SQR) and persulfide dioxygenase (ETHE1), H2S is converted to a persulfide and sulfite, respectively. Sulfite may be turned into sulfate or thiosulfate by sulfite oxidase (SUOX) and thiosulfate transferase, TST (also called rhodanese). In the cytosol, H2S is methylated by thiol S-methyltransferase (TMT) to methanethiol and dimethyl sulfide, which can be further processed by TST to thiocyanate and sulfate. GSH, glutathione; SAM, S-adenosyl-methionine
